Relations of Homo sapiens SERPINB8 in Comparative Toxicogenomics Database, through Pathway Commons
Gene-to-gene relations here were derived automatically, often by joining two papers through a shared chemical. They need not mean that one gene acts on the other.

SERPINB8 has its expression controlled by NR1I2 [PMID 21127053].
SERPINB8 is affected by (-)-demecolcine [PMID 23649840]; 1-nitropyrene [PMID 19041380]; 17beta-estradiol [PMID 31614463]; 9-cis-retinoic acid [PMID 15982314]; Arsenic [PMID 32525701]; BKM120 [PMID 36139627]; CGP 52608 [PMID 28238834]; Copper [PMID 20971185]; Delta(9)-tetrahydrocannabinol [PMID 29691375]; FREE Fe [PMID 20368581]; Iron [PMID 20368581]; Lactic Acid [PMID 30851411]; Licochalcone B [PMID 33647349]; N(alpha)-methyl-L-tryptophan [PMID 31054353]; N-Nitrosopyrrolidine [PMID 32234424]; Resveratrol [PMID 23557933]; Vincristine [PMID 23649840]; Zinc deficiency [PMID 18316168, 18593933]; acrylamide [PMID 32763439]; aflatoxin B1 [PMID 21641981, 25378103]; aldehyde [PMID 25014914]; all-trans-retinoic acid [PMID 15498508, 15982314]; benzo[a]pyrene [PMID 21871943, 26238291, 27901495, 32234424]; bisphenol A [PMID 25181051, 30903817, 31601247, 36232920]; butanal [PMID 26079696].
SERPINB8 is affected by cadmium atom [PMID 21172416, 31738976]; cadmium dichloride [PMID 24527689]; calcitriol [PMID 21592394]; cisplatin [PMID 19561079, 27392435, 27594783]; copper(II) sulfate [PMID 19549813]; cyclosporin A [PMID 25562108]; dinophysistoxin 1 [PMID 28939011]; diquat [PMID 21172416]; doxorubicin [PMID 29803840]; endosulfan [PMID 26615145]; ethyl methanesulfonate [PMID 23649840]; formaldehyde [PMID 23649840]; fulvestrant [PMID 31601247]; isotretinoin [PMID 15982314]; ivermectin [PMID 32959892]; methyl methanesulfonate [PMID 23649840]; paracetamol [PMID 29067470]; pentanal [PMID 26079696]; poly(ethylene glycol) [PMID 24888373]; propanal [PMID 26079696]; rifampicin [PMID 21127053]; silicon dioxide [PMID 25895662]; sodium arsenite [PMID 12760830, 21457566]; sotorasib [PMID 36139627]; sunitinib [PMID 31533062].
SERPINB8 is affected by tamibarotene [PMID 15498508]; tert-butyl hydroperoxide [PMID 15336504]; testosterone [PMID 21592394]; trametinib [PMID 36139627]; tris(2-butoxyethyl) phosphate [PMID 29024780]; urethane [PMID 28818685]; valproic acid [PMID 29154799].
SERPINB8 is in a complex with RORA.